MNXR184370: olefin beta-lactone synthetase

Reaction: diphosphate + AMP + 3-hexyl-4-septyloxetan-2-one = ATP + (2R,3S)-2-hexyl-3-hydroxydecanoate
Mass and charge balanced.
Compounds:
- diphosphate (MNXM11; chebi:33019), HO7P2, charge -3, SMILES [H]OP(=O)([O-])OP(=O)([O-])[O-]
- AMP (MNXM728294; chebi:456215), C10H12N5O7P, charge -2, SMILES NC1=NC=NC2=C1N=CN2[C@@H]1O[C@H](COP(=O)([O-])[O-])[C@@H](O)[C@H]1O
- 3-hexyl-4-septyloxetan-2-one (MNXM818416; metacycM:CPD-19870), C16H30O2, charge 0, SMILES CCCCCCCC1OC(=O)C1CCCCCC
- ATP (MNXM3; chebi:30616), C10H12N5O13P3, charge -4, SMILES NC1=NC=NC2=C1N=CN2[C@@H]1O[C@H](COP(=O)([O-])OP(=O)([O-])OP(=O)([O-])[O-])[C@@H](O)[C@H]1O
- (2R,3S)-2-hexyl-3-hydroxydecanoate (MNXM818413; metacycM:CPD-19864), C16H31O3, charge -1, SMILES CCCCCCC[C@H](O)[C@@H](CCCCCC)C(=O)[O-]
EC numbers: 6.1.3.1 (olefin beta-lactone synthetase)

The same reaction in each source database:
- MetaCyc RXN-18574: (2R,3S)-2-hexyl-3-hydroxydecanoate + ATP => 3-hexyl-4-septyloxetan-2-one + AMP + diphosphate
- ModelSEED rxn42020: ATP + (2R,3S)-2-hexyl-3-hydroxydecanoate = PPi + AMP + H+ + 3-hexyl-4-septyloxetan-2-one
